Organism: Vibrionales
Source: RegPrecise 3
Regulator type: RNA regulatory element
Genomes: Vibrio vulnificus CMCP6 (1 genes); Vibrio parahaemolyticus RIMD 2210633 (1 genes); Vibrio cholerae O1 biovar eltor str. N16961 (1 genes); Photobacterium profundum SS9 (1 genes); Vibrio angustum S14 (1 genes); Vibrio shilonii AK1 (1 genes); Vibrio splendidus LGP32 (1 genes); Vibrio harveyi ATCC BAA-1116 (1 genes)

Regulated gene orthologs, most conserved first:
- ribB (3,4-dihydroxy-2-butanone 4-phosphate synthase): 8 of 8 genomes (VV21426, VPA1250, VCA1060, PBPRB0898, VAS14_06598, VSAK1_11965, VS_II1263, VIBHAR_05311)

Regulog: FMN - Vibrionales
Biological process: Riboflavin biosynthesis
Effector: Flavin mononucleotide
Regulator family: RF00050
